# Delta4-Dafachronic acid <=> Androstenedione
KEGG reaction R09919

Equation:
Delta4-Dafachronic acid <=> Androstenedione

Compounds:
Androstenedione (C00280, C19H26O2)
Delta4-Dafachronic acid (C21076, C27H42O3)

Pathways:
Microbial metabolism in diverse environments (map01120)

Comment:
multi-step reaction (beta-oxidation)
